# FN1
Organism: Homo sapiens
Protein name: Fibronectin

Receptors in cell-cell communication lists:
- CD44 (CD44 antigen): listed by Baccin 2019 (via LIANA), CellChatDB (via LIANA), CellChatDB v2, CellTalkDB, Cellinker (via LIANA), ConnectomeDB2025, EMBRACE (via LIANA), LIANA consensus, LRdb, NicheNet v1, NicheNet v2, OmniPath ligrecextra, Ramilowski 2015, connectomeDB2020, iTALK; FN1 signalling; ecm-receptor; KEGG: hsa04512; secreted ligand; literature supported; stimulation; PMID 1730778
- SDC2 (Syndecan-2): listed by Baccin 2019 (via LIANA), CellTalkDB, Cellinker (via LIANA), ConnectomeDB2025, EMBRACE (via LIANA), HPMR (via LIANA), LIANA consensus, LRdb, NicheNet v1, NicheNet v2, OmniPath ligrecextra, Ramilowski 2015, Raredon 2019, connectomeDB2020, iTALK; secreted ligand; inferred from the human pair; literature supported; stimulation; Fibronectin; PMID 10772816
- ITGA2 (Integrin alpha-2): listed by CellTalkDB, Cellinker (via LIANA), ConnectomeDB2025, EMBRACE (via LIANA), LIANA consensus, LRdb, NicheNet v1, NicheNet v2, OmniPath ligrecextra, Ramilowski 2015, Raredon 2019, connectomeDB2020, iTALK; secreted ligand; literature supported; stimulation; Fibronectin; PMID 7688313
- MAG (Myelin-associated glycoprotein): listed by Baccin 2019 (via LIANA), CellTalkDB, Cellinker (via LIANA), ConnectomeDB2025, EMBRACE (via LIANA), LIANA consensus, LRdb, NicheNet v1, NicheNet v2, OmniPath ligrecextra, Ramilowski 2015, connectomeDB2020, iTALK; secreted ligand; inferred from the human pair; literature supported; predicted; PMID 11423128
- TSHR (Thyrotropin receptor): listed by Baccin 2019 (via LIANA), CellTalkDB, Cellinker (via LIANA), ConnectomeDB2025, EMBRACE (via LIANA), LIANA consensus, LRdb, NicheNet v1, NicheNet v2, OmniPath ligrecextra, Ramilowski 2015, connectomeDB2020, iTALK; secreted ligand; literature supported; predicted; PMID 11981027
- ITGA4 (Integrin alpha-4): listed by CellTalkDB, ConnectomeDB2025, EMBRACE (via LIANA), HPMR (via LIANA), LRdb, NicheNet v1, NicheNet v2, OmniPath ligrecextra, Ramilowski 2015, Raredon 2019, connectomeDB2020, iTALK; secreted ligand; literature supported; stimulation; Fibronectin; PMID 9842903, 11010812, 9117345, 19738201
- ITGA5 (Integrin alpha-5): listed by CellTalkDB, ConnectomeDB2025, EMBRACE (via LIANA), HPMR (via LIANA), LRdb, NicheNet v1, NicheNet v2, OmniPath ligrecextra, Ramilowski 2015, Raredon 2019, connectomeDB2020, iTALK; secreted ligand; literature supported; stimulation; Fibronectin; PMID 23154389, 1532572, 11423542, 10772816, 11801679, 9211865, 1694173, 36812915, 6325925, 9117344, 24658351, 19738201, 20643357, 26456826, 7681433, 25237190, 17015452, 33961781, 18480047, 17158881, 22451694, 16457822, 33962943, 27033701
- ITGA8 (Integrin alpha-8): listed by CellTalkDB, ConnectomeDB2025, EMBRACE (via LIANA), HPMR (via LIANA), LRdb, NicheNet v1, NicheNet v2, OmniPath ligrecextra, Ramilowski 2015, Raredon 2019, connectomeDB2020, iTALK; secreted ligand; literature supported; stimulation; Fibronectin; PMID 7626807, 7559467
- ITGB1 (Integrin beta-1): listed by CellTalkDB, ConnectomeDB2025, EMBRACE (via LIANA), HPMR (via LIANA), LRdb, NicheNet v1, NicheNet v2, OmniPath ligrecextra, Ramilowski 2015, Raredon 2019, connectomeDB2020, iTALK; secreted ligand; literature supported; stimulation; Fibronectin; PMID 7626807, 7688313, 9842903, 10772816, 11010812, 8120056, 18599809, 26318455, 33962943, 36812915, 6325925, 9117344, 24658351, 19738201, 1532572, 6284125, 26456826, 1694173, 7681433, 25237190, 17015452, 18480047, 17158881, 22451694, 27033701, 21985969
- ITGB3 (Integrin beta-3): listed by CellTalkDB, ConnectomeDB2025, EMBRACE (via LIANA), HPMR (via LIANA), LRdb, NicheNet v1, NicheNet v2, OmniPath ligrecextra, Ramilowski 2015, Raredon 2019, connectomeDB2020, iTALK; secreted ligand; literature supported; stimulation; Fibronectin; PMID 11423542, 8663002, 1694173, 15031111, 26631735, 28092265, 9117344, 24658351, 1532572, 31964886, 11478883, 17015452, 18480047, 17158881, 27033701
- TNFRSF11B (Tumor necrosis factor receptor superfamily member 11B): listed by Baccin 2019 (via LIANA), CellTalkDB, Cellinker (via LIANA), EMBRACE (via LIANA), LIANA consensus, LRdb, NicheNet v1, NicheNet v2, OmniPath ligrecextra, Ramilowski 2015, connectomeDB2020, iTALK; secreted ligand; literature supported; predicted; PMID 15799029
- COL13A1 (Collagen alpha-1(XIII) chain): listed by Baccin 2019 (via LIANA), CellTalkDB, Cellinker (via LIANA), ConnectomeDB2025, EMBRACE (via LIANA), LRdb, NicheNet v2, OmniPath ligrecextra, Ramilowski 2015, connectomeDB2020, iTALK; secreted ligand; literature supported; PMID 11956183
- ITGA2B (Integrin alpha-IIb): listed by CellTalkDB, ConnectomeDB2025, EMBRACE (via LIANA), HPMR (via LIANA), LRdb, NicheNet v1, NicheNet v2, OmniPath ligrecextra, Ramilowski 2015, connectomeDB2020, iTALK; secreted ligand; literature supported; stimulation; PMID 8663002, 15031111, 26631735
- ITGA9 (Integrin alpha-9): listed by CellTalkDB, Cellinker (via LIANA), ConnectomeDB2025, EMBRACE (via LIANA), LIANA consensus, LRdb, NicheNet v2, OmniPath ligrecextra, Ramilowski 2015, connectomeDB2020, iTALK; secreted ligand; literature supported; stimulation; PMID 11839764
- ITGAV (Integrin alpha-V): listed by CellTalkDB, ConnectomeDB2025, EMBRACE (via LIANA), ICELLNET (via LIANA), LRdb, NicheNet v1, NicheNet v2, OmniPath ligrecextra, Ramilowski 2015, connectomeDB2020, iTALK; secreted ligand; literature supported; stimulation; PMID 23154389, 15031111, 1693626, 18599809, 33141174, 24658351, 9117344, 18480047, 17158881, 17015452, 1694173, 1532572, 31964886, 27033701, 19738201
- ITGB6 (Integrin beta-6): listed by CellTalkDB, ConnectomeDB2025, HPMR (via LIANA), LRdb, NicheNet v1, NicheNet v2, OmniPath ligrecextra, Ramilowski 2015, Raredon 2019, connectomeDB2020, iTALK; secreted ligand; literature supported; stimulation; Fibronectin; PMID 1532572, 9117344, 18480047, 24658351, 17158881, 17015452, 27033701, 1694173
- ITGB8 (Integrin beta-8): listed by CellTalkDB, ConnectomeDB2025, EMBRACE (via LIANA), LRdb, NicheNet v1, NicheNet v2, OmniPath ligrecextra, Ramilowski 2015, Raredon 2019, connectomeDB2020, iTALK; secreted ligand; inferred from the human pair; literature supported; stimulation; Fibronectin; PMID 7542940, 9117344, 24658351, 17158881, 27033701
- NT5E (5'-nucleotidase): listed by Baccin 2019 (via LIANA), CellTalkDB, Cellinker (via LIANA), EMBRACE (via LIANA), LIANA consensus, LRdb, NicheNet v2, OmniPath ligrecextra, Ramilowski 2015, connectomeDB2020, iTALK; secreted ligand; literature supported; PMID 9361795, 10470109
- ITGB7 (Integrin beta-7): listed by CellTalkDB, ConnectomeDB2025, EMBRACE (via LIANA), LRdb, NicheNet v1, NicheNet v2, OmniPath ligrecextra, Ramilowski 2015, connectomeDB2020, iTALK; secreted ligand; inferred from the human pair; literature supported; stimulation; PMID 1372909
- PLAUR (Urokinase plasminogen activator surface receptor): listed by CellTalkDB, Cellinker (via LIANA), EMBRACE (via LIANA), LIANA consensus, LRdb, NicheNet v2, OmniPath ligrecextra, Ramilowski 2015, connectomeDB2020, iTALK; secreted ligand; literature supported; PMID 2413022
- ITGA2B+ITGB3: listed by Baccin 2019 (via LIANA), CellChatDB (via LIANA), CellChatDB v2, CellPhoneDB (via LIANA), CellPhoneDB v5, Cellinker (via LIANA), ICELLNET v2, LIANA consensus, OmniPath ligrecextra; FN1 signalling; ecm-receptor; KEGG: hsa04512; Adhesion by Fibronectin; adhesion-adhesion; ECM interaction: FN1; PMID 33731188, 1694173, 11423542, 16988024, 8663002
- ITGA3 (Integrin alpha-3): listed by CellTalkDB, ConnectomeDB2025, EMBRACE (via LIANA), LRdb, NicheNet v1, NicheNet v2, OmniPath ligrecextra, Ramilowski 2015, iTALK; literature supported; stimulation; PMID 9733622, 26318455
- ITGAV+ITGB3: listed by Baccin 2019 (via LIANA), CellChatDB (via LIANA), CellChatDB v2, CellPhoneDB (via LIANA), CellPhoneDB v5, ICELLNET v2, LIANA consensus, OmniPath ligrecextra; FN1 signalling; ecm-receptor; KEGG: hsa04512; Adhesion by Fibronectin; adhesion-adhesion; ECM interaction: FN1; PMID 33731188, 16988024
- TMPRSS6 (Transmembrane protease serine 6): listed by Baccin 2019 (via LIANA), CellTalkDB, Cellinker (via LIANA), EMBRACE (via LIANA), LRdb, OmniPath ligrecextra, Ramilowski 2015, iTALK; literature supported; PMID 26198319, 32196115, 12149247
- C5AR1 (C5a anaphylatoxin chemotactic receptor 1): listed by CellTalkDB, EMBRACE (via LIANA), LIANA consensus, LRdb, OmniPath ligrecextra, Ramilowski 2015, iTALK; putative; PMID 32196115
- CD79A (B-cell antigen receptor complex-associated protein alpha chain): listed by CellTalkDB, EMBRACE (via LIANA), LIANA consensus, LRdb, OmniPath ligrecextra, Ramilowski 2015, iTALK; putative; PMID 32196115, 18243143
- FLT4 (Vascular endothelial growth factor receptor 3): listed by CellTalkDB, EMBRACE (via LIANA), LIANA consensus, LRdb, OmniPath ligrecextra, Ramilowski 2015, iTALK; putative; stimulation; PMID 15389531
- IL17RC (Interleukin-17 receptor C): listed by CellTalkDB, EMBRACE (via LIANA), LIANA consensus, LRdb, OmniPath ligrecextra, Ramilowski 2015, iTALK; putative; PMID 32196115
- ITGA4+ITGB7: listed by Baccin 2019 (via LIANA), CellChatDB (via LIANA), CellChatDB v2, CellPhoneDB (via LIANA), Cellinker (via LIANA), LIANA consensus, OmniPath ligrecextra; FN1 signalling; ecm-receptor; KEGG: hsa04512; PMID 11839764, 33731188, 9842903, 9117345, 11010812, 1372909
- ITGA5+ITGB1: listed by Baccin 2019 (via LIANA), CellChatDB (via LIANA), CellChatDB v2, CellPhoneDB (via LIANA), Cellinker (via LIANA), LIANA consensus, OmniPath ligrecextra; FN1 signalling; ecm-receptor; KEGG: hsa04512; stimulation; PMID 10772816, 9211865, 33731188, 1694173, 11423542, 1532572, 23154389, 12123670, 16988024, 11801679
- ITGA6 (Integrin alpha-6): listed by CellTalkDB, EMBRACE (via LIANA), LIANA consensus, LRdb, OmniPath ligrecextra, Ramilowski 2015, iTALK; putative; stimulation; PMID 32196115
- ITGA8+ITGB1: listed by Baccin 2019 (via LIANA), CellChatDB (via LIANA), CellChatDB v2, CellPhoneDB (via LIANA), Cellinker (via LIANA), LIANA consensus, OmniPath ligrecextra; FN1 signalling; ecm-receptor; KEGG: hsa04512; stimulation; PMID 7559467, 33731188, 15721307, 7626807, 16988024
- ITGAV+ITGB1: listed by Baccin 2019 (via LIANA), CellChatDB (via LIANA), CellChatDB v2, CellPhoneDB (via LIANA), Cellinker (via LIANA), LIANA consensus, OmniPath ligrecextra; FN1 signalling; ecm-receptor; KEGG: hsa04512; PMID 10772816, 11839764, 7688313, 33731188, 9842903, 7626807, 8314844, 16988024, 8120056, 11010812
- ROBO4 (Roundabout homolog 4): listed by CellTalkDB, EMBRACE (via LIANA), LIANA consensus, LRdb, OmniPath ligrecextra, Ramilowski 2015, iTALK; putative; PMID 1972721
- SDC1 (Syndecan-1): listed by CellChatDB (via LIANA), CellChatDB v2, Cellinker (via LIANA), LIANA consensus, NicheNet v1, NicheNet v2, OmniPath ligrecextra; FN1 signalling; ecm-receptor; KEGG: hsa04512; stimulation; PMID 1969657
- ITGA3+ITGB1: listed by CellChatDB (via LIANA), CellChatDB v2, CellPhoneDB (via LIANA), Cellinker (via LIANA), LIANA consensus, OmniPath ligrecextra; FN1 signalling; ecm-receptor; KEGG: hsa04512; PMID 33731188, 9733622
- ITGA4+ITGB1: listed by Baccin 2019 (via LIANA), CellChatDB (via LIANA), CellChatDB v2, CellPhoneDB (via LIANA), LIANA consensus, OmniPath ligrecextra; FN1 signalling; ecm-receptor; KEGG: hsa04512; PMID 11839764, 33731188
- ITGAV+ITGB6: listed by Baccin 2019 (via LIANA), CellChatDB (via LIANA), CellChatDB v2, Cellinker (via LIANA), LIANA consensus, OmniPath ligrecextra; FN1 signalling; ecm-receptor; KEGG: hsa04512; stimulation; PMID 33731188, 1532572, 16988024, 8120056
- ITGAV+ITGB8: listed by CellChatDB (via LIANA), CellChatDB v2, Cellinker (via LIANA), LIANA consensus, OmniPath ligrecextra; FN1 signalling; ecm-receptor; KEGG: hsa04512; PMID 7542940, 23154389
- SDC4 (Syndecan-4): listed by CellChatDB (via LIANA), CellChatDB v2, Cellinker (via LIANA), ConnectomeDB2025, OmniPath ligrecextra; FN1 signalling; ecm-receptor; KEGG: hsa04512; inferred from the human pair; stimulation; PMID 11731446, 23290138, 27235146
- DPP4 (Dipeptidyl peptidase 4): listed by CellTalkDB, ConnectomeDB2025, LIANA consensus; inferred from the human pair; PMID 12716896
- ITGB1+ITGA3: listed by CellPhoneDB v5, ICELLNET v2; Adhesion by Fibronectin; adhesion-adhesion; ECM interaction: FN1; PMID 33731188
- ITGB1+ITGA4: listed by CellPhoneDB v5, ICELLNET v2; Adhesion by Fibronectin; adhesion-adhesion; ECM interaction: FN1; PMID 11839764, 33731188
- ITGB1+ITGA5: listed by CellPhoneDB v5, ICELLNET v2; Adhesion by Fibronectin; adhesion-adhesion; ECM interaction: FN1; PMID 33731188
- ITGB1+ITGA8: listed by CellPhoneDB v5, ICELLNET v2; Adhesion by Fibronectin; adhesion-adhesion; ECM interaction: FN1; PMID 33731188
- ITGB1+ITGAV: listed by CellPhoneDB v5, ICELLNET v2; Adhesion by Fibronectin; adhesion-adhesion; ECM interaction: FN1; PMID 33731188, 8314844
- ITGB7+ITGA4: listed by CellPhoneDB v5, ICELLNET v2; Adhesion by Fibronectin; adhesion-adhesion; ECM interaction: FN1; PMID 33731188
- A0A2R8YGI3: listed by OmniPath ligrecextra; PMID 11956183
- CD248 (Endosialin): listed by ConnectomeDB2025; inferred from the human pair; PMID 17986615
- CD93 (Complement component C1q receptor): listed by Cellinker (via LIANA)
- DDR1 (Epithelial discoidin domain-containing receptor 1): listed by NicheNet v1; predicted
- EGFR (Epidermal growth factor receptor): listed by NicheNet v1; predicted
- ENG (Endoglin): listed by Cellinker (via LIANA)
- FLRT2 (Leucine-rich repeat transmembrane protein FLRT2): listed by ConnectomeDB2025; inferred from the human pair; PMID 24585683
- H3BM21: listed by OmniPath ligrecextra
- IGF2R (Cation-independent mannose-6-phosphate receptor): listed by NicheNet v1; predicted
- ITGAD+ITGB2: listed by Baccin 2019 (via LIANA)
- ITGB1+ITGA10: listed by CellPhoneDB v5; Adhesion by Fibronectin; adhesion-adhesion
- ITGB1+ITGA11: listed by CellPhoneDB v5; Adhesion by Fibronectin; adhesion-adhesion
- ITGB1+ITGA2: listed by CellPhoneDB v5; Adhesion by Fibronectin; adhesion-adhesion
- ITGB1+ITGA9: listed by ICELLNET v2; ECM interaction: FN1; PMID 11839764
- ITGB5 (Integrin beta-5): listed by NicheNet v1; predicted
- ITGB5+ITGAV: listed by CellPhoneDB v5; Adhesion by Fibronectin; adhesion-adhesion
- ITGB6+ITGAV: listed by ICELLNET v2; ECM interaction: FN1; PMID 8120056, 33731188
- LRP4 (Low-density lipoprotein receptor-related protein 4): listed by Cellinker (via LIANA)
- MTNR1A (Melatonin receptor type 1A): listed by NicheNet v1; predicted
- RPSA (Small ribosomal subunit protein uS2): listed by NicheNet v1; predicted
- TFRC (Transferrin receptor protein 1): listed by NicheNet v1; predicted